Curated chemical-gene interactions, Comparative Toxicogenomics Database
Organism: Mus musculus

Interactions in context:
- [FXN gene mutant form results in increased susceptibility to Lipopolysaccharides] which results in increased abundance of the compound (PMID 26954031)

Effects on cell and tissue processes:
- [[naringin results in decreased cellular response to UV-B] which results in decreased DNA modification] which results in decreased abundance of the compound, in NIH 3T3 Cells (PMID 30512238)
- [Chlordecone results in increased DNA modification] which results in increased abundance of the compound, in Oocytes (PMID 31084621)
- [Dextran Sulfate affects guanine metabolic process] which results in decreased abundance of the compound, in Testis (PMID 35093514)

Compound: 8-hydroxyguanine (MeSH C024829)
